Paper: PMC9609067
Pathway figure: Proposed Reaction Pathway for the Formation of 4b
